Pathway figure: Kojic acid-mediated damage responses induce mycelial regeneration in the basidiomycete Hypsizygus marmoreus
Paper: Kojic acid-mediated damage responses induce mycelial regeneration in the basidiomycete Hypsizygus marmoreus. Jinjing Zhang, et al. PLoS One. 2017;12(11):e0187351. PMC5678884, F9
Candidate Homo sapiens genes, from OCR of the figure and alias matching: CDC42, CPE, CAT

Caption: Adding KA causes mycelia to respond to injury faster by increasing the content of eATP (). The mycelial regeneration capacity is enhanced by increasing antioxidative enzyme activity (SOD and CAT) and antioxidants (GSH and AsA) () as well as the KA content (). KA also activates signaling pathways including the MAPK pathway (mapk), Ca2+signaling pathway (cam, cac, cpe), and oxylipin signaling pathway (phoa, phob, phoc and phod) (Figs and ). In addition, pyk, gpd, lacc, and cel were up-regulated by KA (Figs and ). The solid line indicates that the results were confirmed by transcriptomic analysis and experimental data; the dotted line indicates that the results were only confirmed by transcriptomic analysis.
